solute carrier family 25 (mitochondrial citrate transporter), member 1
KEGG ortholog K15100
Symbol: SLC25A1, CTP

Diseases
* Congenital myasthenic syndrome (H00770)
* Combined D-2- and L-2-hydroxyglutaric aciduria (H02304)

Functional classification
* KEGG Orthology (KO) > Brite Hierarchies > Protein families: signaling and cellular processes > Transporters
* Transporters > Solute carrier family (SLC) > SLC25: Mitochondrial carrier

Genes in model organisms
* Homo sapiens (human): SLC25A1
* Mus musculus (house mouse): Slc25a1
* Drosophila melanogaster (fruit fly): sea
* Caenorhabditis elegans (nematode): K11H3.3, Y37B11A.3
* Saccharomyces cerevisiae (budding yeast): CTP1, MRX20, SFC1
* Arabidopsis thaliana (thale cress): mSFC1
* Rattus norvegicus (rat): Slc25a1
* Danio rerio (zebrafish): slc25a1a, si:dkey-178e17.1, slc25a1b
* Schizosaccharomyces pombe (fission yeast): mce1
* Oryza sativa japonica (Japanese rice): 4332510

Cross-references
* GO: 0015137
* TC: 2.A.29.7

References
* Mazurek MP et al. Molecular origin of plasma membrane citrate transporter in human prostate epithelial cells. EMBO Rep 11:431-7 (2010) doi:10.1038/embor.2010.51
